Ubiquinone biosynthesis in Bartonella tribocorum (strain DSM 28219 / CCUG 45778 / CIP 105476 / IBS 506)

Class: Cofactor biosynthesis

Member: Probable chorismate pyruvate-lyase, gene ubiC (BT_1627), UniProt A9IWF5, EC 4.1.3.40
  chorismate = 4-hydroxybenzoate + pyruvate [RHEA:16505]
  Location: Cytoplasm
  Function: Removes the pyruvyl group from chorismate, with concomitant aromatization of the ring, to provide 4-hydroxybenzoate (4HB) for the ubiquinone pathway.
  Evidence for the pathway: by sequence model
Member: Ubiquinone/menaquinone biosynthesis C-methyltransferase UbiE, gene ubiE (BT_0040), UniProt A9ILA7, EC 2.1.1.163, 2.1.1.201
  a 2-demethylmenaquinol + S-adenosyl-L-methionine = a menaquinol + S-adenosyl-L-homocysteine + H(+) [RHEA:42640]
  a 2-methoxy-6-(all-trans-polyprenyl)benzene-1,4-diol + S-adenosyl-L-methionine = a 5-methoxy-2-methyl-3-(all-trans-polyprenyl)benzene-1,4-diol + S-adenosyl-L-homocysteine + H(+) [RHEA:28286]
  Evidence for the pathway: by sequence model
Member: Ubiquinone biosynthesis O-methyltransferase, gene ubiG (BT_0612), UniProt A9IQF4, EC 2.1.1.222, 2.1.1.64
  a 3-demethylubiquinol + S-adenosyl-L-methionine = a ubiquinol + S-adenosyl-L-homocysteine + H(+) [RHEA:44380]
  a 3-(all-trans-polyprenyl)benzene-1,2-diol + S-adenosyl-L-methionine = a 2-methoxy-6-(all-trans-polyprenyl)phenol + S-adenosyl-L-homocysteine + H(+) [RHEA:31411]
  Evidence for the pathway: by sequence model
